tinf2 (ZFIN:ZDB-GENE-030131-6168)
GO-CAM causal activity model. Organism: Danio rerio.

Annotated activities:
- tinf2 has protein binding; input acd [PMID 21311760]